Arylamine metabolism
Organism: Equus caballus. WikiPathways WP1211.
This pathway was inferred from Homo sapiens pathway WP694(r29878)] with a 63% conversion rate.
Classified as: arylamine metabolic pathway

Simplified scheme of arylamine metabolism pathway. Arylamines are N-acetylated by NAT2 in the liver, transforming them to relatively nonreactive. Alternatively, they may be N-hydroxylated by CYPIA2, transported to the bladder, and undergo O-acetylation by NATI, to form a highly reactive species.

How the pathway is wired (the order is not curated; it follows the arrows of the diagram):
1. Acetyl-CoA leads to Coenzyme A
2. Arylamine leads to Arylamine N-glucuronide (promoted by UGT1A9:UGT1A4 complex)
3. Arylamine leads to N-Acetylarylamine (promoted by XP_001487907.1 (LOC100049837); PMID 7889851)
4. Arylamine leads to N-aryl sulfamic acid
5. Arylamine leads to N-hydroxyarylamine (promoted by XP_001493936.1 (CYP1A2); PMID 7889851)
6. N-Acetylarylamine leads to Arylamine (promoted by Deacetylase)
7. N-Acetylarylamine leads to N-hydroxy-N-acetylamine (promoted by XP_001493936.1 (CYP1A2); PMID 7889851)
8. N-hydroxy-N-acetylamine leads to N-hydroxyarylamine (promoted by Deacetylase)
9. N-hydroxy-N-acetylamine leads to O-acetylarylamine (promoted by 2xXP_001487907.1 (LOC100049837) complex; PMID 7889851)
10. N-hydroxyarylamine leads to Arylamine N,O-sulfate (promoted by XP_001502088.1 (SLX1A); PMID 7834621)
11. N-hydroxyarylamine leads to O-acetylarylamine (promoted by 2xXP_001487907.1 (LOC100049837) complex; PMID 7889851)
12. O-acetylarylamine leads to DNA adducts (dashed line; PMID 7889851)

Members (3): CYP1A2, LOC100049837, SLX1A

Compounds: N-Acetylarylamine (HMDB0001250), O-acetylarylamine, N-aryl sulfamic acid, Acetyl-CoA (HMDB0001206), Arylamine, N-hydroxyarylamine, Arylamine N-glucuronide, N-hydroxy-N-acetylamine, Coenzyme A (HMDB0001423), Arylamine N,O-sulfate

Diagram labels: O-acetylation; N,O-Transacetylation
References:
- Chou HC et al. (1995) Metabolic activation of N-hydroxy arylamines and N-hydroxy heterocyclic amines by human sulfotransferase(s). Cancer Res. PMID 7834621
- Meyer UA (1994) Polymorphism of human acetyltransferases. Environ Health Perspect. PMID 7889851